Compound: Voriconazole
KEGG compound C07622
Also called: Vfend

## Properties
* Formula: C16H14F3N5O
* Exact mass: 349.1150
* Mol weight: 349.31

## Comment
* Same as: D00578

## Cross-references
* CAS: 137234-62-9
* PubChem: 9824
* ChEBI: 10023
* PDB-CCD: VOR[PDBj]
* NIKKAJI: J709.476K
